Pathway: L-isoleucine biosynthesis
Organism: Francisella tularensis subsp. novicida (strain ATCC 15482 / CCUG 33449 / U112)

Class: Amino-acid biosynthesis

Sub-pathway: L-isoleucine from 2-oxobutanoate
Step 3 of 4: Dihydroxy-acid dehydratase, gene ilvD (FTN_1043), UniProt A0Q6R5, EC 4.2.1.9
  (2R)-2,3-dihydroxy-3-methylbutanoate => 3-methyl-2-oxobutanoate + H2O [RHEA:24809]
  (2R,3R)-2,3-dihydroxy-3-methylpentanoate => (S)-3-methyl-2-oxopentanoate + H2O [RHEA:27694]
  Cofactors: [2Fe-2S] cluster, Mg(2+)
  Evidence for the pathway: by sequence model
